Organism: Homo sapiens
Location: Nucleus
General function: Involved in transcription regulator activity
Specific function: ID (inhibitor of DNA binding) HLH proteins lack a basic DNA-binding domain but are able to form heterodimers with other HLH proteins, thereby inhibiting DNA binding. ID-3 inhibits the binding of E2A-containing protein complexes to muscle creatine kinase E-box enhancer. May inhibit other transcription factors
Domains: HLH (PF00010)

Associated metabolites
Creatine

Gene Ontology
Component: nucleus; intracellular membrane-bounded organelle; membrane-bounded organelle; organelle
Function: transcription regulator activity
Process: biological regulation; regulation of biological process; regulation of metabolic process; regulation of macromolecule metabolic process; regulation of gene expression; regulation of transcription

References
PMID 14702039, PMID 15489334, PMID 16710414, PMID 8437843, PMID 7828896, PMID 1628620

Protein: DNA-binding protein inhibitor ID-3 (gene ID3, UniProt Q02535, HMDBP10740, locus 1p36.13-p36.12); also called Class B basic helix-loop-helix protein 25, Helix-loop-helix protein HEIR-1, ID-like protein inhibitor HLH 1R21, Inhibitor of DNA binding 3, bHLHb25